(2S)-4-propyl-2,3-dihydro-1H-pyrrole-2-carboxylate (cpd48265) in ModelSEED biochemistry

formula C8H13NO2, charge 0, mass 154.188; SMILES CCCC1=C[NH2+][C@H](C(=O)[O-])C1; InChIKey SGSMWOYRTIBMJG-ZETCQYMHSA-N

MetaCyc CPD-22826

Formed in:
- H+ + Reduced-Factor-F420 + (2S)-4-propylidene-2,3-dihydropyrrole-2-carboxylate <=> Oxidized-Factor-F420 + (2S)-4-propyl-2,3-dihydro-1H-pyrrole-2-carboxylate (rxn59510)
Consumed in:
- Reduced-Factor-F420 + (2S)-4-propyl-2,3-dihydro-1H-pyrrole-2-carboxylate <=> 4-propyl-L-proline + Oxidized-Factor-F420 (rxn57985)